A compound

## Reactions
* 5-Hydroxyconiferyl alcohol <=> this compound (R07443, EC 1.11.1.21, 1.11.1.7)

## Pathways
* Phenylpropanoid biosynthesis (map00940)

This compound is 5-Hydroxy-guaiacyl lignin.
KEGG compound C15807

## Cross-references
* PubChem: 47205132
* ChEBI: 80099
